3-deoxy-D-manno-octulosonate biosynthesis in Pasteurella multocida (strain Pm70)

Class: Carbohydrate biosynthesis

Sub-pathway: 3-deoxy-D-manno-octulosonate from D-ribulose 5-phosphate
Step 2 of 3: 2-dehydro-3-deoxyphosphooctonate aldolase, gene kdsA (PM0558), UniProt P57853, EC 2.5.1.55
  D-arabinose 5-phosphate + phosphoenolpyruvate + H2O = 3-deoxy-alpha-D-manno-2-octulosonate-8-phosphate + phosphate [RHEA:14053]
  Location: Cytoplasm
